Pathway figure: Porcine epidemic diarrhea virus nsp14 inhibits NFKB pathway activation by targeting the IKK complex and p65
Paper: Porcine epidemic diarrhea virus nsp14 inhibits NF-κB pathway activation by targeting the IKK complex and p65. Shasha Li, et al. 2021;1(1):24. PMC8514322, F8
Automatic matches of the figure's words to Homo sapiens gene names (unchecked): NFKB1, IKBKG, CHUK, IKBKB, NFKBIA, RELA, SYT1, GORASP1, WNK1, CD40, ARHGEF7, ASCC1, H3P40, TNF

Caption: Schematic diagram of PEDV nsp14 targets IKK complex and p65 to inhibit NF-κB activity. PEDV nsp14 negatively regulates NF-κB signaling pathway by interacting with IKKα/β and p65, which inhibits the phosphorylation of IKKα/β and p65, and nuclear translocation of NF-κB, leading to the decreased expression of early production of proinflammatory cytokines
